Organism: Escherichia coli O8 (strain IAI1)

Sub-pathway: D-xylulose 5-phosphate from L-arabinose (bacterial route)
Step 1 of 3: L-arabinose isomerase, gene araA (ECIAI1_0062), UniProt B7M0F7, EC 5.3.1.4
  beta-L-arabinopyranose = L-ribulose [RHEA:14821]
  Cofactors: Mn(2+)
  Evidence for the pathway: by sequence model
Step 2 of 3: Ribulokinase, gene araB (ECIAI1_0063), UniProt B7M0F8, EC 2.7.1.16
  D-ribulose + ATP = D-ribulose 5-phosphate + ADP + H(+) [RHEA:17601]
  L-ribulose + ATP = L-ribulose 5-phosphate + ADP + H(+) [RHEA:22072]
  Evidence for the pathway: by sequence model

Pathway: L-arabinose degradation via L-ribulose (carbohydrate degradation) in Escherichia coli O8 (strain IAI1).
